Candidate Homo sapiens genes, from OCR of the figure and alias matching: GPR119, TNF, IL1B, ABCA1, APOA1
Candidate Mus musculus genes, from OCR of the figure and alias matching: Gpr119, Tnf, Abca1, Apoa1

Caption: ABCA1 expression and function can be induced by GPR119 to protect from atherosclerosis. Ox-LDL upregulates lincRNA-DYNLRB2-2 expression, resulting in increased ABCA1 expression through GPR119. GLP-1R-mediated signaling pathways including CaMK, cAMP/PKA, PI-3K/AKT/PKB, MAPK-ERK1/2, and PKC-ζ are involved in GPR119-induced ABCA1 expression. Moreover, GPR119 inhibits inflammation and promotes apoA-I-mediated cellular cholesterol efflux through inducing ABCA1 expression. These beneficial effects are accompanied by a reduction of macrophage-derived foam cell formation, inhibition of inflammatory gene expression, adhesion molecule expression in the aorta, and increase of cholesterol efflux from peripheral tissues, thus preventing of atherosclerotic plaque formation.
Paper: A lincRNA-DYNLRB2-2/GPR119/GLP-1R/ABCA1-dependent signal transduction pathway is essential for the regulation of cholesterol homeostasis. Yan-Wei Hu, et al. J Lipid Res. 2014 Apr;55(4):681-697. PMC3966702, F7
Pathway figure: ABCA1 expression and function can be induced by GPR119 to protect from atherosclerosis
